Biosynthesis of putisolvin in Pseudomonas putida

Organism: Pseudomonas putida (NCBI taxon 303)
Biosynthetic class: NRPS, Type I
Locus: DQ151887.2
Annotation: completeness unknown, quality questionable.

Compounds
- putisolvin: bioactivity: antibacterial, antifungal

Genes, in cluster order
- oprM (ABW17373.1; 482 aa, - strand): OprM. predicted role: transport
- psoR (ABW17374.1; 260 aa, - strand): PsoR
- psoA (ABW17375.1; 2119 aa, + strand): PsoA. predicted role: biosynthetic; domain order Condensation_Starter - AMP-binding - PCP - Condensation_Dual - AMP-binding - PCP
- psoB (ABW17376.1; 7474 aa, + strand): PsoB. predicted role: biosynthetic; domain order Condensation_Dual - AMP-binding - PCP - Condensation_Dual - AMP-binding - PCP - Condensation_Dual - AMP-binding - PCP - Condensation_Dual - AMP-binding - PCP - Condensation_Dual - AMP-binding - PCP - Condensation_Dual - AMP-binding - PCP - Condensation_Dual - AMP-binding - PCP
- psoC (ABW17377.1; 3773 aa, + strand): PsoC. predicted role: biosynthetic; domain order Condensation_Dual - AMP-binding - PCP - Condensation_LCL - AMP-binding - PCP - Condensation_LCL - AMP-binding - PCP - Thioesterase - Thioesterase
- macA (ABW17378.1; 385 aa, + strand): MacA. predicted role: transport
- macB (ABW17379.1; 667 aa, + strand): MacB. predicted role: transport
- ABW17380.1 (214 aa, - strand): LuxR-like protein

Assembly line
Modules named Unk have no recorded position, so they may be out of order or listed twice.
Module Unk01 on psoA (NRPS type1): adenylation selecting leucine [Structure-based inference; Sequence-based prediction]
Module Unk02 on psoA (NRPS type1): adenylation selecting glutamic acid [Structure-based inference; Sequence-based prediction]
Module Unk03 on psoB (NRPS type1): adenylation selecting leucine [Structure-based inference; Sequence-based prediction]
Module Unk04 on psoB (NRPS type1): adenylation selecting isoleucine [Structure-based inference; Sequence-based prediction]
Module Unk05 on psoB (NRPS type1): adenylation selecting glutamine [Structure-based inference; Sequence-based prediction]
Module Unk06 on psoB (NRPS type1): adenylation selecting serine [Structure-based inference; Sequence-based prediction]
Module Unk07 on psoB (NRPS type1): adenylation selecting valine [Structure-based inference; Sequence-based prediction]
Module Unk08 on psoB (NRPS type1): adenylation selecting isoleucine [Structure-based inference; Sequence-based prediction]
Module Unk09 on psoB (NRPS type1): adenylation selecting serine [Structure-based inference; Sequence-based prediction]
Module Unk10 on psoC (NRPS type1): adenylation selecting leucine [Structure-based inference; Sequence-based prediction]
Module Unk11 on psoC (NRPS type1): adenylation selecting valine, leucine, isoleucine [Structure-based inference; Sequence-based prediction]
Module Unk12 on psoC (NRPS type1): adenylation selecting serine [Structure-based inference; Sequence-based prediction]

References: PMID 16585751, PMID 18599835